Pathway: LPS lipid A biosynthesis
Organism: Campylobacter jejuni subsp. jejuni serotype O:23/36 (strain 81-176)

Class: Bacterial outer membrane biogenesis

Member: Bifunctional protein GlmU, gene glmU (CJJ81176_0838), UniProt A1VZG5, EC 2.7.7.23, 2.3.1.157
  alpha-D-glucosamine 1-phosphate + acetyl-CoA = N-acetyl-alpha-D-glucosamine 1-phosphate + CoA + H(+) [RHEA:13725]
  N-acetyl-alpha-D-glucosamine 1-phosphate + UTP + H(+) = UDP-N-acetyl-alpha-D-glucosamine + diphosphate [RHEA:13509]
  Cofactors: Mg(2+)
  Location: Cytoplasm
  Evidence for the pathway: by sequence model
